Enzyme: triose-phosphate isomerase
EC 5.3.1.1
Class: Isomerases > Intramolecular oxidoreductases > Interconverting aldoses and ketoses, and related compounds
Systematic name: D-glyceraldehyde-3-phosphate aldose-ketose-isomerase
Also called: phosphotriose isomerase; triose phosphoisomerase; triose phosphate mutase; D-glyceraldehyde-3-phosphate ketol-isomerase

[Reaction]
* D-glyceraldehyde 3-phosphate = glycerone phosphate

[Reactions in KEGG]
* D-Glyceraldehyde 3-phosphate <=> Glycerone phosphate (R01015)

[Substrates]
* D-glyceraldehyde 3-phosphate

[Products]
* glycerone phosphate

[Pathways]
* Glycolysis / Gluconeogenesis (map00010)
* Fructose and mannose metabolism (map00051)
* Inositol phosphate metabolism (map00562)
* Carbon fixation in photosynthetic organisms (map00710)
* Metabolic pathways (map01100)
* Biosynthesis of secondary metabolites (map01110)
* Microbial metabolism in diverse environments (map01120)

[Orthologs]
* triosephosphate isomerase (TIM) (TPI, tpiA, K01803): human TPI1; budding yeast TPI1; Arabidopsis TIM, TPI; E. coli tpiA

[History]
* EC 5.3.1.1 created 1961

[References]
* Meyer-Arendt E et al. Triosephosphate isomerase. Naturwissenschaften 40:59 (1953)
* Meyerhof O and Beck LV. Triosephosphate isomerase. J Biol Chem 156:109-120 (1944)
